dihydrofolate reductase (trimethoprim resistance protein)
KEGG ortholog K18589
Symbol: dfrA1, dhfr
EC: 1.5.1.3

Reactions catalysed
* Tetrahydrofolate + NAD+ <=> Dihydrofolate + NADH + H+ (R00936)
* Tetrahydrofolate + 2 NAD+ <=> Folate + 2 NADH + 2 H+ (R00937)
* Tetrahydrofolate + NADP+ <=> Dihydrofolate + NADPH + H+ (R00939)
* Tetrahydrofolate + 2 NADP+ <=> Folate + 2 NADPH + 2 H+ (R00940)
* Dihydrofolate + NAD+ <=> Folate + NADH + H+ (R02235)
* Dihydrofolate + NADP+ <=> Folate + NADPH + H+ (R02236)

Pathways
* One carbon pool by folate (map00670)
* Folate biosynthesis (map00790)
* Metabolic pathways (map01100)

Functional classification
* KEGG Orthology (KO) > Brite Hierarchies > Protein families: signaling and cellular processes > Antimicrobial resistance genes
* Enzymes > 1. Oxidoreductases > 1.5  Acting on the CH-NH group of donors > 1.5.1  With NAD+ or NADP+ as acceptor > 1.5.1.3  dihydrofolate reductase
* Antimicrobial resistance genes > Gene variants > Trimethoprim resistance genes > Dihydrofolate reductases
* Antimicrobial resistance: KEGG signatures [br01600.html] > Signature KOs for antimicrobial resistance

Cross-references
* COG: COG0262
* GO: 0004146

References
* Agerso Y et al. dfrA25, a novel trimethoprim resistance gene from Salmonella Agona isolated from a human urine sample in Brazil. J Antimicrob Chemother 58:1044-7 (2006) doi:10.1093/jac/dkl366
* Roberts MC et al. Erratum: Acquired antibiotic resistance genes: an overview. Front Microbiol 3:384 (2012) doi:10.3389/fmicb.2012.00384
* Skold O. Resistance to trimethoprim and sulfonamides. Vet Res 32:261-73 (2001) doi:10.1051/vetres:2001123
